Reaction: 2-oxoglutarate + (4S)-4-hydroxy-L-glutamate = L-glutamate + 4-hydroxy-2-oxoglutarate
Mass and charge balanced.
Compounds:
- 2-oxoglutarate (MNXM1368744; chebi:16810), C5H4O5, charge -2, SMILES O=C([O-])CCC(=O)C(=O)[O-]
- (4S)-4-hydroxy-L-glutamate (MNXM1371442; chebi:6331), C5H8NO5, charge -1, SMILES [NH3+][C@@H](C[C@@H](O)C(=O)[O-])C(=O)[O-]
- L-glutamate (MNXM741173; chebi:29985), C5H8NO4, charge -1, SMILES [NH3+][C@@H](CCC(=O)[O-])C(=O)[O-]
- 4-hydroxy-2-oxoglutarate (MNXM894; chebi:17742), C5H4O6, charge -2, SMILES O=C([O-])C(=O)CC(O)C(=O)[O-]

The same reaction in each source database:
- BiGG: L-Glutamate + 4 Hydroxy 2 oxoglutarate C5H4O6 = 2-Oxoglutarate + L erythro 4 Hydroxyglutamate C5H8NO5
- BiGG: 4 Hydroxy 2 oxoglutarate C5H4O6 + L-Glutamate = 2-Oxoglutarate + L erythro 4 Hydroxyglutamate C5H8NO5
- KEGG: 4-Hydroxy-L-glutamate + 2-Oxoglutarate <=> 4-Hydroxy-2-oxoglutarate + L-Glutamate
- Rhea: 4-hydroxy-L-glutamate + 2-oxoglutarate = 4-hydroxy-2-oxoglutarate + L-glutamate
- ModelSEED: 2-Oxoglutarate + 4-Hydroxy-L-glutamate = L-Glutamate + 4-Hydroxy-2-oxoglutarate
- ModelSEED: 2-Oxoglutarate + L-erythro-4-Hydroxyglutamate = L-Glutamate + 4-Hydroxy-2-oxoglutarate
- VMH: 2-Oxoglutarate + erythro-4-hydroxy-L-glutamate(1-) => L-glutamate + 4-hydroxy-2-oxoglutarate(2-)

Names: L erythro 4 Hydroxyglutamate2 oxoglutarate aminotransferase; L erythro 4 Hydroxyglutamate2 oxoglutarate aminotransferase mitochondrial; L erythro 4 Hydroxyglutamate2 oxoglutarate aminotransferase peroxisomal; 4-hydroxy-L-glutamate:2-oxoglutarate aminotransferase; 4-Hydroxy-L-glutamate:2-oxoglutarate aminotransferase; EHGLAT; L-erythro-4-Hydroxyglutamate-2-oxoglutarateaminotransferase; R03266; 4-HYDROXYGLUTAMATE-AMINOTRANSFERASE-RXN.c; 4-hydroxyglutamate aminotransferase; 4-hydroxyglutamate transaminase; L-erythro-4-Hydroxyglutamate:2-oxoglutarate aminotransferase; L-erythro-4-Hydroxyglutamate:2-oxoglutarate aminotransferase, mitochondrial; EHGLATm; L-erythro-4-Hydroxyglutamate:2-oxoglutarate aminotransferase, peroxisomal; EHGLATp
EC numbers: 2.6.1.23 (4-hydroxyglutamate transaminase)
Source identifiers: BiGG EHGLAT, BiGG EHGLATm, BiGG EHGLATp, KEGG R03266, Rhea 10480, ModelSEED rxn02339, ModelSEED rxn18921, ModelSEED rxn30371, ModelSEED rxn30372, VMH EHGLAT, VMH EHGLATm
MetaNetX MNXR148082
